EF-hand calcium-binding domain-containing protein 1 (gene EFCAB1, UniProt Q32L26, BMDBP02781)

Organism: Bos taurus
Type: enzyme
General function: Involved in calcium ion binding

Associated metabolites:
Calcium